GA38 (cpd24619) in ModelSEED biochemistry

formula C20H25O6, charge -1, mass 362.0; SMILES C=C1C[C@]23C[C@@]1(O)CC[C@H]2[C@@]12CC[C@H](O)[C@](C)(C(=O)OC1)[C@H]2[C@@H]3C(=O)[O-]; InChIKey GAQSCLQIDHHPEE-BGACTFDASA-M

Synonyms: gibberellin A38

MetaCyc CPD-6203

Formed in:
- O2 + 2-Oxoglutarate + H+ + Gibberellin A44 diacid => H2O + CO2 + Succinate + GA38 (rxn24167, EC 1.14.11.-)
- O2 + 2-Oxoglutarate + Gibberellin 44 => CO2 + Succinate + GA38 (rxn30875)
- O2 + Gibberellin A37 + Donor-H2 <=> H2O + Acceptor + GA38 (rxn41915)